SNRNP70: pathway-derived functional interactions
Reactome functional interaction network. Organism: Homo sapiens.

SNRNP70 acts on [catalysis, same complex, shared input] CCAR1, CDC40, CHERP, DDX42, DDX46, DHX15, DNAJC8, PHF5A, PPP1R8, PUF60, RBM17, RBM5, SF3A1, SF3A2, SF3A3, SF3B1, SF3B2, SF3B3, SF3B4, SF3B5, SF3B6, SMNDC1, SNRPA1, SNRPB2, SNRPN, TCERG1, U2SURP.
SNRNP70 acts on [catalysis, shared input] ACIN1, BUD13, MFAP1, PNN, PQBP1, PRPF38A, RBMX2, RNPS1, SAP18, SNIP1, UBL5, WBP11, WBP4, ZMAT2.
SNRNP70 acts on and is acted on by [catalysis, same complex, shared input] SNRPB, SNRPD1, SNRPD2, SNRPD3, SNRPE, SNRPF, SNRPG.
SNRNP70 is functionally linked, without direction, to [same complex, shared input] ALYREF, DDX23, DDX39B, DDX5, DHX9, EFTUD2, FUS, GTF2F1, GTF2F2, HNRNPA1, HNRNPA2B1, HNRNPA3, HNRNPC, HNRNPD, HNRNPF, HNRNPH1, HNRNPH2, HNRNPK, HNRNPL, HNRNPM, HNRNPR, HNRNPU, HTATSF1, IK, LSM2, LSM3, LSM4, LSM5, LSM6, LSM7, LSM8, LUC7L3, MTREX, NCBP1, NCBP2, PCBP1, PCBP2, POLR2A, POLR2B, POLR2C, POLR2D, POLR2E, POLR2F, POLR2G, POLR2H, POLR2I, POLR2J, POLR2K, POLR2L, PPIH, PRP4K, PRPF3, PRPF31, PRPF4, PRPF40A, PRPF6, PRPF8, PTBP1, RBM10, RBM25, RBM39, RBM42, RBM7, RBMX, SART1, SF1, SMU1, SNRNP200, SNRNP27, SNRNP40, SNU13, SRRM1, SRRM2, SRRT, SRSF1, SRSF10, SRSF11, SRSF12, SRSF2, SRSF3, SRSF4, SRSF5, SRSF6, SRSF7, SRSF8, SRSF9, SUGP1, TRA2B, TXNL4A, U2AF1, U2AF1L4, U2AF2, USP39, YBX1.
SNRNP70 is functionally linked, without direction, to [same complex] SNRPA, SNRPC.